Ubiquinol Biosynthesis (MetaCyc pathway class)

ModelSEED biochemistry holds 75 reactions in this class.

Broader classes: Quinol and Quinone Biosynthesis; Cofactor, Prosthetic Group, Electron Carrier, and Vitamin Biosynthesis

Pathways whose reactions all fall in this class (17):
- 4-hydroxybenzoate biosynthesis II (bacteria) (1 reactions)
- all-trans-decaprenyl diphosphate biosynthesis (2 reactions)
- geranyl diphosphate biosynthesis (1 reactions)
- superpathway of ubiquinol-6 biosynthesis (eukaryotic) (18 reactions)
- superpathway of ubiquinol-8 biosynthesis (prokaryotic) (12 reactions)
- trans, trans-farnesyl diphosphate biosynthesis (3 reactions)
- ubiquinol-10 biosynthesis (eukaryotic) (10 reactions)
- ubiquinol-10 biosynthesis (prokaryotic) (8 reactions)
- ubiquinol-6 biosynthesis from 4-aminobenzoate (yeast) (11 reactions)
- ubiquinol-6 biosynthesis from 4-hydroxybenzoate (eukaryotic) (10 reactions)
- ubiquinol-6 bypass biosynthesis (eukaryotic) (15 reactions)
- ubiquinol-7 biosynthesis (eukaryotic) (9 reactions)
- ubiquinol-7 biosynthesis (prokaryotic) (9 reactions)
- ubiquinol-8 biosynthesis (eukaryotic) (9 reactions)
- ubiquinol-8 biosynthesis (prokaryotic) (8 reactions)
- ubiquinol-9 biosynthesis (eukaryotic) (10 reactions)
- ubiquinol-9 biosynthesis (prokaryotic) (10 reactions)